# xylitol:NAD+ 2-oxidoreductase (D-xylulose-forming)
KEGG reaction R01896

Equation
Xylitol + NAD+ <=> D-Xylulose + NADH + H+

Compounds
  NAD+ (C00003, C21H28N7O14P2)
  NADH (C00004, C21H29N7O14P2)
  H+ (C00080, H)
  D-Xylulose (C00310, C5H10O5)
  Xylitol (C00379, C5H12O5)

Substrate-product pairs
  NAD+ / NADH (RC00001)
  D-Xylulose / Xylitol (RC00102)

Pathways
  Pentose and glucuronate interconversions (map00040)
  Metabolic pathways (map01100)

Modules
  Glucuronate pathway (uronate pathway) (M00014)

Enzymes
  L-iditol 2-dehydrogenase (EC 1.1.1.14)
  D-xylulose reductase (EC 1.1.1.9)

Orthologs
  L-iditol 2-dehydrogenase (SORD, gutB, K00008): human SORD; budding yeast SOR2, SOR1; Arabidopsis AT5G51970; E. coli ydjJ
  D-xylulose reductase (K05351): budding yeast XYL2

Cross-references
  RHEA: 20436
